Illustrative description of the linkage of KEs of an AOP with molecular pathways described in WikiPathways and the practical application of transcriptomics
Introducing WikiPathways as a Data-Source to Support Adverse Outcome Pathways for Regulatory Risk Assessment of Chemicals and Nanomaterials. Marvin Martens, et al. Front Genet. 2018;9:661. PMC6308971, F1

Illustrative description of the linkage of KEs of an AOP with molecular pathways described in WikiPathways and the practical application of transcriptomics. Transcriptomics and pathway enrichment analysis are commonly used to elucidate molecular pathways affected after exposure to a chemical or stress signal. In this illustration, gene expression levels in WP3942 () are significantly changed (red and blue nodes in the pathway diagram, for up- and downregulation). Because this pathway is linked to the MIE and first KE, these are hypothetically affected by the chemical, highlighted with red borders and require validation. WP143 () is not affected by the exposure of this chemical at the same time and dose, and the KE that is linked to this biological pathway is not considered to be affected but could follow later or at a higher dose. AO, adverse outcome; KE, key event; MIE, molecular initiating event; PW, pathway; WP, WikiPathways.
